EC 3.4.24.65: macrophage elastase (BRENDA) (part 3 of 3)
Reaction: Hydrolysis of soluble and insoluble elastin. Specific cleavages are also produced at -Ala14-/-Leu- and -Tyr16-/-Leu- in the B chain of insulin

Tsuji, T.; Kelly, N.; Takahashi, S.; Leme, A.; Houghton, A.; Shapiro, S. Macrophage elastase suppresses white adipose tissue expansion with cigarette smoking (2014), Am. J. Respir. Cell Mol. Biol., 51, 822-829.
Organisms: Mus musculus
Protein: Mmp12 (P34960)
Function: physiological function (MMP12 content and activity are increased in the adipose tissue of wild-type mice at 2 weeks of age, leading to elevated endostatin production, inhibition of vascular endothelial growth factor secretion, and decreased adipose tissue vascularity. By 8 weeks of age, adipose MMP12 levels subside, and the protein is no longer detectable)
Application: medicine (chronic cigarette smoke exposure leads to macrophage accumulation and restores adipose MMP12 activity, thereby suppressing adipose tissue mass and vascularity)
Names used: MMP-12

Urbschat, A.; Paulus, P.; Wiegratz, I.; Beschmann, H.; Hadji, P.; Hofmann, R.; Ochsendorf, F. Macrophage metalloelastase-12 is detectable in human seminal plasma and represents a predictor for inflammatory processes in the male genital tract (2015), Andrologia, 47, 153-159.
Organisms: Homo sapiens
Protein: MMP12 (P39900)
Source tissue: semen
Application: medicine (in human ejaculate, MMP-12 concentrations are significantly higher in leucocytospermic samples than in nonleucocytospermic ones. The MMP-12 levels between the normozoospermic samples, oligoasthenoteratozoospermic samples and azoospermic samples do not differ. MMP-12 levels correlate with the presence of peroxidase-positive leucocytes. No correlation with CD 14 positive monocytes/macrophages is detected)

Bauters, D.; Van Hul, M.; Lijnen, H. Macrophage elastase (MMP-12) in expanding murine adipose tissue (2013), Biochim. Biophys. Acta, 1830, 2954-2959.
Organisms: Mus musculus
Protein: Mmp12 (P34960)
Function: physiological function (in MMP-12 deficient mice, deficiency has no significant effect on total body weight or on subcutaneous or gonadal adipose tissue mass. Adipocyte and blood vessel size and density in subcutaneous and gonadal adipose tissues of obese mice are also comparable in MMP-12 deficient and control mice. Macrophage infiltration in subcutaneous and gonadal adipose tissues is not affected by MMP-12 deficiency, but the amount of crown-like structures is significantly lower. MMP-12 deficiency does not affect elastin content in the extracellular matrix of subcutaneous or gonadal adipose tissue)
Application: medicine (in MMP-12 deficient mice, deficiency has no significant effect on total body weight or on subcutaneous or gonadal adipose tissue mass. Adipocyte and blood vessel size and density in subcutaneous and gonadal adipose tissues of obese mice are also comparable in MMP-12 deficient and control mice. Macrophage infiltration in subcutaneous and gonadal adipose tissues is not affected by MMP-12 deficiency, but the amount of crown-like structures is significantly lower. MMP-12 deficiency does not affect elastin content in the extracellular matrix of subcutaneous or gonadal adipose tissue)

Lavilla-Alonso, S.; Bauer, M.; Abo-Ramadan, U.; Ristimäki, A.; Halavaara, J.; Desmond, R.; Wang, D.; Escutenaire, S.; Ahtiainen, L.; Saksela, K.; Tatlisumak, T.; Hemminki, A.; Pesonen, S. Macrophage metalloelastase (MME) as adjuvant for intra-tumoral injection of oncolytic adenovirus and its influence on metastases development (2012), Cancer Gene Ther., 19, 126-134.
Organisms: Homo sapiens
Source tissue: HCT-116 cell; HT-29 cell
Application: medicine (expression of macrophage metalloelastase improves the overall antitumor efficacy of oncolytic adenovirus in subcutaneous HCT116 xenografts. In a liver metastatic colorectal cancer model, intra-tumoral treatment of primary tumors from HT29 cells with macrophage metalloelastase monotherapy or with oncolytic adenovirus inhibits tumor growth. Combination therapy shows no increased mortality in comparison with either monotherapy alone. In a metastatic animal model, macrophage metalloelastase, as a monotherapy or in combination with oncolytic virus, does not increase tumor invasiveness)

Xu, Z.; Shi, H.; Mei, Q.; Shen, Y.; Xu, J. Effects of macrophage metalloelastase on the basic fibroblast growth factor expression and tumor angiogenesis in murine colon cancer (2012), Digest. Dis. Sci., 57, 85-91.
Organisms: Mus musculus
Protein: Mmp12 (P34960)
Source tissue: colon
Application: medicine (expression of MME12 inversely correlates with the expression of basic fibroblast growth factor and tumor angiogenesis in a model of murine colon cancer)

Lamort, A.S.; Gravier, R.; Laffitte, A.; Juliano, L.; Zani, M.L.; Moreau, T. New insights into the substrate specificity of macrophage elastase MMP-12 (2016), Biol. Chem., 397, 469-484 .
Organisms: Homo sapiens, Mus musculus
Protein: MMP12 (P39900) [Homo sapiens]; Mmp12 (P34960) [Mus musculus]
Natural substrates and products: Elastin + H2O -> ? [Mus musculus, Homo sapiens]; the catalytic domain of MMP-12 is unique among MMPs in that it is very highly active on numerous substrates including elastin [Mus musculus, Homo sapiens]
Substrates and products: 2-aminobenzoyl-ASVATELRAQ-2-(2,4-dinitrophenyl)aminoethylamide + H2O -> 2-aminobenzoyl-ASVATE + LRAQ-2-(2,4-dinitrophenyl)aminoethylamide [Mus musculus, Homo sapiens]; 2-aminobenzoyl-EAAPSSVIAATE-2-(2,4-dinitrophenyl)aminoethylamide + H2O -> ? [Mus musculus, Homo sapiens]; 2-aminobenzoyl-EPLALWRSQ-2-(2,4-dinitrophenyl)aminoethylamide + H2O -> 2-aminobenzoyl-EPLA + LWRSQ-2-(2,4-dinitrophenyl)aminoethylamide (minor cleavage site is E-/-PLA) [Mus musculus, Homo sapiens]; 2-aminobenzoyl-GAMFLEAIPMSIP-2-(2,4-dinitrophenyl)aminoethylamide + H2O -> 2-aminobenzoyl-GAMF + LEAIPMSIP-2-(2,4-dinitrophenyl)aminoethylamide (minor cleavage sites are LEAI-/-P-/-MSIP) [Mus musculus, Homo sapiens]; 2-aminobenzoyl-GPLELEEAQ-2-(2,4-dinitrophenyl)aminoethylamide + H2O -> 2-aminobenzoyl-GPLE + LEEAQ-2-(2,4-dinitrophenyl)aminoethylamide [Mus musculus, Homo sapiens]; 2-aminobenzoyl-GPLGLERAQ-2-(2,4-dinitrophenyl)aminoethylamide + H2O -> 2-aminobenzoyl-GPLG + LERAQ-2-(2,4-dinitrophenyl)aminoethylamide [Mus musculus, Homo sapiens]; 2-aminobenzoyl-GPLGLREAQ-2-(2,4-dinitrophenyl)aminoethylamide + H2O -> 2-aminobenzoyl-GPLG + LREAQ-2-(2,4-dinitrophenyl)aminoethylamide [Mus musculus, Homo sapiens]; 2-aminobenzoyl-PLALWRSQ-2-(2,4-dinitrophenyl)aminoethylamide + H2O -> 2-aminobenzoyl-PLA + LWRSQ-2-(2,4-dinitrophenyl)aminoethylamide (minor cleavage site is PL-/-A) [Mus musculus, Homo sapiens]; 2-aminobenzoyl-PLGLEEA-2-(2,4-dinitrophenyl)aminoethylamide + H2O -> 2-aminobenzoyl-PLG + LEEA-2-(2,4-dinitrophenyl)aminoethylamide [Mus musculus, Homo sapiens]; 2-aminobenzoyl-RGLALWRSQ-2-(2,4-dinitrophenyl)aminoethylamide + H2O -> 2-aminobenzoyl-RGLA + LWRSQ-2-(2,4-dinitrophenyl)aminoethylamide (minor cleavage site is LW-/-RSQ) [Mus musculus, Homo sapiens]; 2-aminobenzoyl-RNALAVERTAS-2-(2,4-dinitrophenyl)aminoethylamide + H2O -> 2-aminobenzoyl-RNALA + VERTAS-2-(2,4-dinitrophenyl)aminoethylamide [Mus musculus, Homo sapiens]; 2-aminobenzoyl-RPLALEESQ-2-(2,4-dinitrophenyl)aminoethylamide + H2O -> 2-aminobenzoyl-RPLA + LEESQ-2-(2,4-dinitrophenyl)aminoethylamide [Mus musculus, Homo sapiens]; 2-aminobenzoyl-RPLALRRSQ-2-(2,4-dinitrophenyl)aminoethylamide + H2O -> 2-aminobenzoyl-RPLA + LRRSQ-2-(2,4-dinitrophenyl)aminoethylamide (minor cleavage site is RPL-/-A) [Mus musculus, Homo sapiens]; 2-aminobenzoyl-RPLALWEEQ-2-(2,4-dinitrophenyl)aminoethylamide + H2O -> 2-aminobenzoyl-RPLA + LWEEQ-2-(2,4-dinitrophenyl)aminoethylamide [Mus musculus, Homo sapiens]; 2-aminobenzoyl-RPLALWESQ-2-(2,4-dinitrophenyl)aminoethylamide + H2O -> 2-aminobenzoyl-RPLA + LWESQ-2-(2,4-dinitrophenyl)aminoethylamide [Mus musculus, Homo sapiens]; 2-aminobenzoyl-RPLALWRSQ-2-(2,4-dinitrophenyl)aminoethylamide + H2O -> 2-aminobenzoyl-RPLA + LWRSQ-2-(2,4-dinitrophenyl)aminoethylamide (minor cleavage site is RPL-/-A) [Mus musculus, Homo sapiens]; 2-aminobenzoyl-RPLELWRSQ-2-(2,4-dinitrophenyl)aminoethylamide + H2O -> 2-aminobenzoyl-RPLE + LWRSQ-2-(2,4-dinitrophenyl)aminoethylamide (minor cleavage site is RPL-/-E) [Mus musculus, Homo sapiens]; 2-aminobenzoyl-RPLGLEEA-2-(2,4-dinitrophenyl)aminoethylamide + H2O -> 2-aminobenzoyl-RPLG + LEEA-2-(2,4-dinitrophenyl)aminoethylamide [Mus musculus, Homo sapiens]; 2-aminobenzoyl-RPLGLGAAQ-2-(2,4-dinitrophenyl)aminoethylamide + H2O -> 2-aminobenzoyl-RPLG + LGAAQ-2-(2,4-dinitrophenyl)aminoethylamide [Mus musculus, Homo sapiens]; 2-aminobenzoyl-RPLGLGGAQ-2-(2,4-dinitrophenyl)aminoethylamide + H2O -> 2-aminobenzoyl-RPLG + LGGAQ-2-(2,4-dinitrophenyl)aminoethylamide [Mus musculus, Homo sapiens]; 2-aminobenzoyl-RPLGLWGAQ-2-(2,4-dinitrophenyl)aminoethylamide + H2O -> 2-aminobenzoyl-RPLG + LWGAQ-2-(2,4-dinitrophenyl)aminoethylamide (minor cleavage site is RPL-/-G) [Mus musculus, Homo sapiens]; substrate specificity analysis using several peptide substrates, peptide design and evaluation, docking study, detailed overview [Mus musculus, Homo sapiens]
Inhibitors (-): GM6001 [Homo sapiens, Mus musculus]
KM: 0.0047 mM for 2-aminobenzoyl-PLGLEEA-2-(2,4-dinitrophenyl)aminoethylamide (full-length enzyme MMP-12, pH 7.5, 30°C) [Homo sapiens]; 0.0068 mM for 2-aminobenzoyl-RPLALWESQ-2-(2,4-dinitrophenyl)aminoethylamide (recombinant catalytic domain of MMP-12, pH 7.5, 30°C) [Homo sapiens]; 0.0075 mM for 2-aminobenzoyl-RPLALEESQ-2-(2,4-dinitrophenyl)aminoethylamide (full-length enzyme MMP-12, pH 7.5, 30°C) [Homo sapiens]; 0.0088 mM for 2-aminobenzoyl-RPLELWRSQ-2-(2,4-dinitrophenyl)aminoethylamide (full-length enzyme MMP-12, pH 7.5, 30°C) [Homo sapiens]; 0.0091 mM for 2-aminobenzoyl-PLGLEEA-2-(2,4-dinitrophenyl)aminoethylamide (recombinant catalytic domain of MMP-12, pH 7.5, 30°C) [Homo sapiens]; 0.0093 mM for 2-aminobenzoyl-RPLELWRSQ-2-(2,4-dinitrophenyl)aminoethylamide (recombinant catalytic domain of MMP-12, pH 7.5, 30°C) [Homo sapiens]; 0.0103 mM for 2-aminobenzoyl-RPLGLEEA-2-(2,4-dinitrophenyl)aminoethylamide (recombinant catalytic domain of MMP-12, pH 7.5, 30°C) [Homo sapiens]; 0.0123 mM for 2-aminobenzoyl-RPLALWEEQ-2-(2,4-dinitrophenyl)aminoethylamide (full-length enzyme MMP-12, pH 7.5, 30°C) [Homo sapiens]; 0.0138 mM for 2-aminobenzoyl-RPLALWESQ-2-(2,4-dinitrophenyl)aminoethylamide (full-length enzyme MMP-12, pH 7.5, 30°C) [Homo sapiens]; 0.0144 mM for 2-aminobenzoyl-RPLALWRSQ-2-(2,4-dinitrophenyl)aminoethylamide (recombinant catalytic domain of MMP-12, pH 7.5, 30°C) [Homo sapiens]; 0.0146 mM for 2-aminobenzoyl-RPLALWEEQ-2-(2,4-dinitrophenyl)aminoethylamide (recombinant catalytic domain of MMP-12, pH 7.5, 30°C) [Homo sapiens]; 0.0156 mM for 2-aminobenzoyl-RPLALWRSQ-2-(2,4-dinitrophenyl)aminoethylamide (full-length enzyme MMP-12, pH 7.5, 30°C) [Homo sapiens]; 0.0197 mM for 2-aminobenzoyl-RPLGLEEA-2-(2,4-dinitrophenyl)aminoethylamide (full-length enzyme MMP-12, pH 7.5, 30°C) [Homo sapiens]; 0.0202 mM for 2-aminobenzoyl-PLALWRSQ-2-(2,4-dinitrophenyl)aminoethylamide (recombinant catalytic domain of MMP-12, pH 7.5, 30°C) [Homo sapiens]; 0.0249 mM for 2-aminobenzoyl-PLALWRSQ-2-(2,4-dinitrophenyl)aminoethylamide (full-length enzyme MMP-12, pH 7.5, 30°C) [Homo sapiens]; 0.029 mM for 2-aminobenzoyl-RPLALEESQ-2-(2,4-dinitrophenyl)aminoethylamide (recombinant catalytic domain of MMP-12, pH 7.5, 30°C) [Homo sapiens]
kcat: 0.014 s-1 for 2-aminobenzoyl-RPLELWRSQ-2-(2,4-dinitrophenyl)aminoethylamide (recombinant catalytic domain of MMP-12, pH 7.5, 30°C) [Homo sapiens]; 0.033 s-1 for 2-aminobenzoyl-RPLALWRSQ-2-(2,4-dinitrophenyl)aminoethylamide (recombinant catalytic domain of MMP-12, pH 7.5, 30°C) [Homo sapiens]; 0.11 s-1 for 2-aminobenzoyl-RPLALWESQ-2-(2,4-dinitrophenyl)aminoethylamide (recombinant catalytic domain of MMP-12, pH 7.5, 30°C) [Homo sapiens]; 0.17 s-1 for 2-aminobenzoyl-RPLALWEEQ-2-(2,4-dinitrophenyl)aminoethylamide (recombinant catalytic domain of MMP-12, pH 7.5, 30°C) [Homo sapiens]; 0.19 s-1 for 2-aminobenzoyl-RPLGLEEA-2-(2,4-dinitrophenyl)aminoethylamide (recombinant catalytic domain of MMP-12, pH 7.5, 30°C) [Homo sapiens]; 0.26 s-1 for 2-aminobenzoyl-RPLALEESQ-2-(2,4-dinitrophenyl)aminoethylamide (recombinant catalytic domain of MMP-12, pH 7.5, 30°C) [Homo sapiens]; 0.29 s-1 for 2-aminobenzoyl-PLGLEEA-2-(2,4-dinitrophenyl)aminoethylamide (recombinant catalytic domain of MMP-12, pH 7.5, 30°C) [Homo sapiens]; 0.55 s-1 for 2-aminobenzoyl-PLGLEEA-2-(2,4-dinitrophenyl)aminoethylamide (full-length enzyme MMP-12, pH 7.5, 30°C) [Homo sapiens]; 0.85 s-1 for 2-aminobenzoyl-PLALWRSQ-2-(2,4-dinitrophenyl)aminoethylamide (recombinant catalytic domain of MMP-12, pH 7.5, 30°C) [Homo sapiens]; 1.3 s-1 for 2-aminobenzoyl-RPLALWEEQ-2-(2,4-dinitrophenyl)aminoethylamide (full-length enzyme MMP-12, pH 7.5, 30°C) [Homo sapiens]; 1.4 s-1 for 2-aminobenzoyl-RPLELWRSQ-2-(2,4-dinitrophenyl)aminoethylamide (full-length enzyme MMP-12, pH 7.5, 30°C) [Homo sapiens]; 1.5 s-1 for 2-aminobenzoyl-PLALWRSQ-2-(2,4-dinitrophenyl)aminoethylamide (full-length enzyme MMP-12, pH 7.5, 30°C) [Homo sapiens]; 2.4 s-1 for 2-aminobenzoyl-RPLALEESQ-2-(2,4-dinitrophenyl)aminoethylamide (full-length enzyme MMP-12, pH 7.5, 30°C) [Homo sapiens]; 2.8 s-1 for 2-aminobenzoyl-RPLALWESQ-2-(2,4-dinitrophenyl)aminoethylamide (full-length enzyme MMP-12, pH 7.5, 30°C) [Homo sapiens]; 3.8 s-1 for 2-aminobenzoyl-RPLGLEEA-2-(2,4-dinitrophenyl)aminoethylamide (full-length enzyme MMP-12, pH 7.5, 30°C) [Homo sapiens]; 5.5 s-1 for 2-aminobenzoyl-RPLALWRSQ-2-(2,4-dinitrophenyl)aminoethylamide (full-length enzyme MMP-12, pH 7.5, 30°C) [Homo sapiens]
kcat/KM: 2 mM-1 s-1 for 2-aminobenzoyl-RGLALWRSQ-2-(2,4-dinitrophenyl)aminoethylamide (below, full-length enzyme MMP-12, pH 7.5, 30°C) [Mus musculus]; 2 mM-1 s-1 for 2-aminobenzoyl-GPLGLERAQ-2-(2,4-dinitrophenyl)aminoethylamide (below, full-length enzyme MMP-12, pH 7.5, 30°C) [Mus musculus]; 2 mM-1 s-1 for 2-aminobenzoyl-GPLGLREAQ-2-(2,4-dinitrophenyl)aminoethylamide (below, full-length enzyme MMP-12, pH 7.5, 30°C) [Mus musculus]; 2 mM-1 s-1 for 2-aminobenzoyl-RPLGLGGAQ-2-(2,4-dinitrophenyl)aminoethylamide (below, full-length enzyme MMP-12, pH 7.5, 30°C) [Mus musculus]; 2 mM-1 s-1 for 2-aminobenzoyl-RPLGLGAAQ-2-(2,4-dinitrophenyl)aminoethylamide (below, full-length enzyme MMP-12, pH 7.5, 30°C) [Mus musculus]; 2 mM-1 s-1 for 2-aminobenzoyl-EAAPSSVIAATE-2-(2,4-dinitrophenyl)aminoethylamide (below, full-length enzyme MMP-12, pH 7.5, 30°C) [Mus musculus]; 2 mM-1 s-1 for 2-aminobenzoyl-RNALAVERTAS-2-(2,4-dinitrophenyl)aminoethylamide (below, full-length enzyme MMP-12, pH 7.5, 30°C) [Mus musculus]; 2 mM-1 s-1 for 2-aminobenzoyl-RPLALWESQ-2-(2,4-dinitrophenyl)aminoethylamide (below, recombinant catalytic domain of MMP-12, pH 7.5, 30°C) [Mus musculus]; 2 mM-1 s-1 for 2-aminobenzoyl-RPLALWEEQ-2-(2,4-dinitrophenyl)aminoethylamide (below, recombinant catalytic domain of MMP-12, pH 7.5, 30°C) [Mus musculus]; 2 mM-1 s-1 for 2-aminobenzoyl-PLALWRSQ-2-(2,4-dinitrophenyl)aminoethylamide (below, recombinant catalytic domain of MMP-12, pH 7.5, 30°C) [Mus musculus]; 2 mM-1 s-1 for 2-aminobenzoyl-PLGLEEA-2-(2,4-dinitrophenyl)aminoethylamide (below, recombinant catalytic domain of MMP-12, pH 7.5, 30°C) [Mus musculus]; 2 mM-1 s-1 for 2-aminobenzoyl-RPLGLEEA-2-(2,4-dinitrophenyl)aminoethylamide (below, recombinant catalytic domain of MMP-12, pH 7.5, 30°C) [Mus musculus]; 2 mM-1 s-1 for 2-aminobenzoyl-RPLALRRSQ-2-(2,4-dinitrophenyl)aminoethylamide (below, recombinant catalytic domain of MMP-12, pH 7.5, 30°C) [Mus musculus]; 2 mM-1 s-1 for 2-aminobenzoyl-EPLALWRSQ-2-(2,4-dinitrophenyl)aminoethylamide (below, recombinant catalytic domain of MMP-12, pH 7.5, 30°C) [Mus musculus]; 2 mM-1 s-1 for 2-aminobenzoyl-RGLALWRSQ-2-(2,4-dinitrophenyl)aminoethylamide (below, recombinant catalytic domain of MMP-12, pH 7.5, 30°C) [Mus musculus, Homo sapiens]; 2 mM-1 s-1 for 2-aminobenzoyl-GPLGLREAQ-2-(2,4-dinitrophenyl)aminoethylamide (below, recombinant catalytic domain of MMP-12, pH 7.5, 30°C) [Mus musculus]; 2 mM-1 s-1 for 2-aminobenzoyl-GPLELEEAQ-2-(2,4-dinitrophenyl)aminoethylamide (below, recombinant catalytic domain of MMP-12, pH 7.5, 30°C) [Mus musculus]; 2 mM-1 s-1 for 2-aminobenzoyl-RPLGLGGAQ-2-(2,4-dinitrophenyl)aminoethylamide (below, recombinant catalytic domain of MMP-12, pH 7.5, 30°C) [Mus musculus]; 2 mM-1 s-1 for 2-aminobenzoyl-RPLGLWGAQ-2-(2,4-dinitrophenyl)aminoethylamide (below, recombinant catalytic domain of MMP-12, pH 7.5, 30°C) [Mus musculus]; 2 mM-1 s-1 for 2-aminobenzoyl-GAMFLEAIPMSIP-2-(2,4-dinitrophenyl)aminoethylamide (below, recombinant catalytic domain of MMP-12, pH 7.5, 30°C) [Mus musculus]; 2 mM-1 s-1 for 2-aminobenzoyl-ASVATELRAQ-2-(2,4-dinitrophenyl)aminoethylamide (below, recombinant catalytic domain of MMP-12, pH 7.5, 30°C) [Mus musculus, Homo sapiens]; 2 mM-1 s-1 for 2-aminobenzoyl-EAAPSSVIAATE-2-(2,4-dinitrophenyl)aminoethylamide (below, recombinant catalytic domain of MMP-12, pH 7.5, 30°C) [Mus musculus, Homo sapiens]; 2 mM-1 s-1 for 2-aminobenzoyl-RNALAVERTAS-2-(2,4-dinitrophenyl)aminoethylamide (below, recombinant catalytic domain of MMP-12, pH 7.5, 30°C) [Mus musculus, Homo sapiens]; 2 mM-1 s-1 for 2-aminobenzoyl-ASVATELRAQ-2-(2,4-dinitrophenyl)aminoethylamide (full-length enzyme MMP-12, pH 7.5, 30°C) [Mus musculus]; 2.3 mM-1 s-1 for 2-aminobenzoyl-RPLELWRSQ-2-(2,4-dinitrophenyl)aminoethylamide (full-length enzyme MMP-12, pH 7.5, 30°C) [Mus musculus]; 2.7 mM-1 s-1 for 2-aminobenzoyl-RPLGLGAAQ-2-(2,4-dinitrophenyl)aminoethylamide (recombinant catalytic domain of MMP-12, pH 7.5, 30°C) [Mus musculus]; 3.2 mM-1 s-1 for 2-aminobenzoyl-GPLELEEAQ-2-(2,4-dinitrophenyl)aminoethylamide (full-length enzyme MMP-12, pH 7.5, 30°C) [Mus musculus]
kcat/KM: 3.6 mM-1 s-1 for 2-aminobenzoyl-GPLELEEAQ-2-(2,4-dinitrophenyl)aminoethylamide (recombinant catalytic domain of MMP-12, pH 7.5, 30°C) [Homo sapiens]; 3.9 mM-1 s-1 for 2-aminobenzoyl-RPLGLWGAQ-2-(2,4-dinitrophenyl)aminoethylamide (full-length enzyme MMP-12, pH 7.5, 30°C) [Mus musculus]; 4.7 mM-1 s-1 for 2-aminobenzoyl-EPLALWRSQ-2-(2,4-dinitrophenyl)aminoethylamide (full-length enzyme MMP-12, pH 7.5, 30°C) [Mus musculus]; 5.9 mM-1 s-1 for 2-aminobenzoyl-GAMFLEAIPMSIP-2-(2,4-dinitrophenyl)aminoethylamide (full-length enzyme MMP-12, pH 7.5, 30°C) [Mus musculus]; 6 mM-1 s-1 for 2-aminobenzoyl-RPLELWRSQ-2-(2,4-dinitrophenyl)aminoethylamide (recombinant catalytic domain of MMP-12, pH 7.5, 30°C) [Mus musculus]; 6.2 mM-1 s-1 for 2-aminobenzoyl-RPLALEESQ-2-(2,4-dinitrophenyl)aminoethylamide (full-length enzyme MMP-12, pH 7.5, 30°C) [Mus musculus]; 6.2 mM-1 s-1 for 2-aminobenzoyl-PLGLEEA-2-(2,4-dinitrophenyl)aminoethylamide (full-length enzyme MMP-12, pH 7.5, 30°C) [Mus musculus]; 7.3 mM-1 s-1 for 2-aminobenzoyl-RPLALRRSQ-2-(2,4-dinitrophenyl)aminoethylamide (full-length enzyme MMP-12, pH 7.5, 30°C) [Mus musculus]; 7.4 mM-1 s-1 for 2-aminobenzoyl-RPLALWEEQ-2-(2,4-dinitrophenyl)aminoethylamide (full-length enzyme MMP-12, pH 7.5, 30°C) [Mus musculus]; 7.4 mM-1 s-1 for 2-aminobenzoyl-PLALWRSQ-2-(2,4-dinitrophenyl)aminoethylamide (full-length enzyme MMP-12, pH 7.5, 30°C) [Mus musculus]; 8.4 mM-1 s-1 for 2-aminobenzoyl-RPLALWRSQ-2-(2,4-dinitrophenyl)aminoethylamide (recombinant catalytic domain of MMP-12, pH 7.5, 30°C) [Mus musculus]; 8.5 mM-1 s-1 for 2-aminobenzoyl-RPLGLEEA-2-(2,4-dinitrophenyl)aminoethylamide (full-length enzyme MMP-12, pH 7.5, 30°C) [Mus musculus]; 9.3 mM-1 s-1 for 2-aminobenzoyl-RPLGLGGAQ-2-(2,4-dinitrophenyl)aminoethylamide (recombinant catalytic domain of MMP-12, pH 7.5, 30°C) [Homo sapiens]; 10 mM-1 s-1 for 2-aminobenzoyl-RPLALWRSQ-2-(2,4-dinitrophenyl)aminoethylamide (full-length enzyme MMP-12, pH 7.5, 30°C) [Mus musculus]; 10 mM-1 s-1 for 2-aminobenzoyl-PLGLEEA-2-(2,4-dinitrophenyl)aminoethylamide (recombinant catalytic domain of MMP-12, pH 7.5, 30°C) [Homo sapiens]; 11 mM-1 s-1 for 2-aminobenzoyl-GPLGLERAQ-2-(2,4-dinitrophenyl)aminoethylamide (recombinant catalytic domain of MMP-12, pH 7.5, 30°C) [Homo sapiens]; 13 mM-1 s-1 for 2-aminobenzoyl-RPLALEESQ-2-(2,4-dinitrophenyl)aminoethylamide (recombinant catalytic domain of MMP-12, pH 7.5, 30°C) [Mus musculus]; 17 mM-1 s-1 for 2-aminobenzoyl-GAMFLEAIPMSIP-2-(2,4-dinitrophenyl)aminoethylamide (recombinant catalytic domain of MMP-12, pH 7.5, 30°C) [Homo sapiens]; 23 mM-1 s-1 for 2-aminobenzoyl-RPLGLGAAQ-2-(2,4-dinitrophenyl)aminoethylamide (recombinant catalytic domain of MMP-12, pH 7.5, 30°C) [Homo sapiens]; 24 mM-1 s-1 for 2-aminobenzoyl-GPLGLREAQ-2-(2,4-dinitrophenyl)aminoethylamide (recombinant catalytic domain of MMP-12, pH 7.5, 30°C) [Homo sapiens]; 27 mM-1 s-1 for 2-aminobenzoyl-PLALWRSQ-2-(2,4-dinitrophenyl)aminoethylamide (recombinant catalytic domain of MMP-12, pH 7.5, 30°C) [Homo sapiens]; 32 mM-1 s-1 for 2-aminobenzoyl-RGLALWRSQ-2-(2,4-dinitrophenyl)aminoethylamide (full-length enzyme MMP-12, pH 7.5, 30°C) [Homo sapiens]; 37 mM-1 s-1 for 2-aminobenzoyl-RPLELWRSQ-2-(2,4-dinitrophenyl)aminoethylamide (recombinant catalytic domain of MMP-12, pH 7.5, 30°C) [Homo sapiens]; 38 mM-1 s-1 for 2-aminobenzoyl-GPLGLERAQ-2-(2,4-dinitrophenyl)aminoethylamide (recombinant catalytic domain of MMP-12, pH 7.5, 30°C) [Mus musculus]; 50 mM-1 s-1 for 2-aminobenzoyl-EAAPSSVIAATE-2-(2,4-dinitrophenyl)aminoethylamide (full-length enzyme MMP-12, pH 7.5, 30°C) [Homo sapiens]; 55 mM-1 s-1 for 2-aminobenzoyl-RPLGLWGAQ-2-(2,4-dinitrophenyl)aminoethylamide (recombinant catalytic domain of MMP-12, pH 7.5, 30°C) [Homo sapiens]; 59 mM-1 s-1 for 2-aminobenzoyl-RPLGLGGAQ-2-(2,4-dinitrophenyl)aminoethylamide (full-length enzyme MMP-12, pH 7.5, 30°C) [Homo sapiens]; 61 mM-1 s-1 for 2-aminobenzoyl-RPLALEESQ-2-(2,4-dinitrophenyl)aminoethylamide (recombinant catalytic domain of MMP-12, pH 7.5, 30°C) [Homo sapiens]
kcat/KM: 64 mM-1 s-1 for 2-aminobenzoyl-RPLGLEEA-2-(2,4-dinitrophenyl)aminoethylamide (recombinant catalytic domain of MMP-12, pH 7.5, 30°C) [Homo sapiens]; 69 mM-1 s-1 for 2-aminobenzoyl-EPLALWRSQ-2-(2,4-dinitrophenyl)aminoethylamide (recombinant catalytic domain of MMP-12, pH 7.5, 30°C) [Homo sapiens]; 71 mM-1 s-1 for 2-aminobenzoyl-RPLALRRSQ-2-(2,4-dinitrophenyl)aminoethylamide (recombinant catalytic domain of MMP-12, pH 7.5, 30°C) [Homo sapiens]; 74 mM-1 s-1 for 2-aminobenzoyl-RPLALWESQ-2-(2,4-dinitrophenyl)aminoethylamide (recombinant catalytic domain of MMP-12, pH 7.5, 30°C) [Homo sapiens]; 74 mM-1 s-1 for 2-aminobenzoyl-RPLALWEEQ-2-(2,4-dinitrophenyl)aminoethylamide (recombinant catalytic domain of MMP-12, pH 7.5, 30°C) [Homo sapiens]; 82 mM-1 s-1 for 2-aminobenzoyl-RPLALWRSQ-2-(2,4-dinitrophenyl)aminoethylamide (recombinant catalytic domain of MMP-12, pH 7.5, 30°C) [Homo sapiens]; 110 mM-1 s-1 for 2-aminobenzoyl-PLGLEEA-2-(2,4-dinitrophenyl)aminoethylamide (full-length enzyme MMP-12, pH 7.5, 30°C) [Homo sapiens]; 110 mM-1 s-1 for 2-aminobenzoyl-GAMFLEAIPMSIP-2-(2,4-dinitrophenyl)aminoethylamide (full-length enzyme MMP-12, pH 7.5, 30°C) [Homo sapiens]; 140 mM-1 s-1 for 2-aminobenzoyl-RNALAVERTAS-2-(2,4-dinitrophenyl)aminoethylamide (full-length enzyme MMP-12, pH 7.5, 30°C) [Homo sapiens]; 145 mM-1 s-1 for 2-aminobenzoyl-RPLALWESQ-2-(2,4-dinitrophenyl)aminoethylamide (full-length enzyme MMP-12, pH 7.5, 30°C) [Mus musculus]; 170 mM-1 s-1 for 2-aminobenzoyl-ASVATELRAQ-2-(2,4-dinitrophenyl)aminoethylamide (full-length enzyme MMP-12, pH 7.5, 30°C) [Homo sapiens]; 190 mM-1 s-1 for 2-aminobenzoyl-PLALWRSQ-2-(2,4-dinitrophenyl)aminoethylamide (full-length enzyme MMP-12, pH 7.5, 30°C) [Homo sapiens]; 280 mM-1 s-1 for 2-aminobenzoyl-GPLELEEAQ-2-(2,4-dinitrophenyl)aminoethylamide (full-length enzyme MMP-12, pH 7.5, 30°C) [Homo sapiens]; 310 mM-1 s-1 for 2-aminobenzoyl-RPLGLGAAQ-2-(2,4-dinitrophenyl)aminoethylamide (full-length enzyme MMP-12, pH 7.5, 30°C) [Homo sapiens]; 390 mM-1 s-1 for 2-aminobenzoyl-GPLGLERAQ-2-(2,4-dinitrophenyl)aminoethylamide (full-length enzyme MMP-12, pH 7.5, 30°C) [Homo sapiens]; 420 mM-1 s-1 for 2-aminobenzoyl-RPLALWEEQ-2-(2,4-dinitrophenyl)aminoethylamide (full-length enzyme MMP-12, pH 7.5, 30°C) [Homo sapiens]; 560 mM-1 s-1 for 2-aminobenzoyl-RPLALWESQ-2-(2,4-dinitrophenyl)aminoethylamide (full-length enzyme MMP-12, pH 7.5, 30°C) [Homo sapiens]; 620 mM-1 s-1 for 2-aminobenzoyl-EPLALWRSQ-2-(2,4-dinitrophenyl)aminoethylamide (full-length enzyme MMP-12, pH 7.5, 30°C) [Homo sapiens]; 660 mM-1 s-1 for 2-aminobenzoyl-GPLGLREAQ-2-(2,4-dinitrophenyl)aminoethylamide (full-length enzyme MMP-12, pH 7.5, 30°C) [Homo sapiens]; 700 mM-1 s-1 for 2-aminobenzoyl-RPLGLWGAQ-2-(2,4-dinitrophenyl)aminoethylamide (full-length enzyme MMP-12, pH 7.5, 30°C) [Homo sapiens]; 720 mM-1 s-1 for 2-aminobenzoyl-RPLGLEEA-2-(2,4-dinitrophenyl)aminoethylamide (full-length enzyme MMP-12, pH 7.5, 30°C) [Homo sapiens]; 730 mM-1 s-1 for 2-aminobenzoyl-RPLALRRSQ-2-(2,4-dinitrophenyl)aminoethylamide (full-length enzyme MMP-12, pH 7.5, 30°C) [Homo sapiens]; 760 mM-1 s-1 for 2-aminobenzoyl-RPLELWRSQ-2-(2,4-dinitrophenyl)aminoethylamide (full-length enzyme MMP-12, pH 7.5, 30°C) [Homo sapiens]; 920 mM-1 s-1 for 2-aminobenzoyl-RPLALWRSQ-2-(2,4-dinitrophenyl)aminoethylamide (full-length enzyme MMP-12, pH 7.5, 30°C) [Homo sapiens]; 1600 mM-1 s-1 for 2-aminobenzoyl-RPLALEESQ-2-(2,4-dinitrophenyl)aminoethylamide (full-length enzyme MMP-12, pH 7.5, 30°C) [Homo sapiens]
Function: physiological function (macrophage elastase, or MMP-12, is mainly produced by alveolar macrophages and is believed to play a major role in the development of chronic obstructive pulmonary disease (COPD). MMP-12 is predominantly produced by activated macrophages at sites of inflammation. MMP-12 seems to also have a function in regulating antiviral immunity. The protease may enter the nucleus of a virus-infected cell where it serves as a transcription factor driving the transcription of the IkappaBalpha gene. This results in the secretion of the antiviral molecule interferon-alpha. The second, distinct role of MMP-12 in antiviral immunity is to proteolytically clear interferon-alpha from the blood, so allowing the virus-induced inflammation to be resolved) [Mus musculus, Homo sapiens]
Localisation: extracellular (the enzyme is secreted) [Mus musculus, Homo sapiens]
Source tissue: bronchial epithelial cell [Mus musculus, Homo sapiens]; commercial preparation [Homo sapiens]; macrophage (alveolar) [Mus musculus, Homo sapiens]
pH optimum: 7.5 (assay at) [Homo sapiens]
Temperature optimum: 30 °C (assay at) [Homo sapiens]
Cloning: recombinant expression of C-terminally His-tagged catalytic domain of MMP-12 in Escherichia coli strain BL21(DE3) [Mus musculus, Homo sapiens]
Purification: recombinant C-terminally His-tagged catalytic domain of MMP-12 from Escherichia coli strain BL21(DE3) by nickel affinity chromatography and desalting gel filtration [Mus musculus, Homo sapiens]
Names used: MMP-12 [Mus musculus, Homo sapiens]

Wagner, C.J.; Schultz, C.; Mall, M.A. Neutrophil elastase and matrix metalloproteinase 12 in cystic fibrosis lung disease (2016), Mol. Cell. Pediatr., 3, 25 .
Organisms: Mus musculus
Protein: Mmp12 (P34960)
Function: metabolism (neutrophil elastase (NE) and matrix metalloproteinase 12 (MMP12) activity is increased at the surface of bronchoalveolar neutrophils and macrophages and is associated with structural lung damage in betaENaC-Tg mice); physiological function (macrophage elastase (matrix metalloproteinase 12, MMP12) is an additional protease contributing to early lung damage in betaENaC-overexpressing (betaENaC-Tg) mice, suffering cystic fibrosis (CF)-like lung disease, besides neutrophil elastatse (EC 3.4.21.37). MMP12 contributes to structural lung damage in mice with CF-like lung disease)
Localisation: extracellular (the enzyme is secreted)
Source tissue: macrophage
Variants: gene ration of enzyme-deficient mutant betaENaC-overexpressing mice, betaENaC-Tg/MMP12-/- mice
Application: medicine (the enzyme is a potential target in treatment of cystic fibrosis)
Names used: macrophage metalloelastase; matrix metalloproteinase 12; MMP12

Kaspiris, A.; Khaldi, L.; Chronopoulos, E.; Vasiliadis, E.; Grivas, T.B.; Kouvaras, I.; Dagkas, S.; Papadimitriou, E. Macrophage-specific metalloelastase (MMP-12) immunoexpression in the osteochondral unit in osteoarthritis correlates with BMI and disease severity (2015), Pathophysiology, 22, 143-151 .
Organisms: Homo sapiens
Expression: up-regulated (metalloproteinase 12 (MMP-12) is induced in chondrocytes during fetal development and malignant transformation)
Localisation: extracellular (the enzyme is secreted)
Source tissue: bone (subchondral); bone lining cell; cartilage; chondrocyte (metalloproteinase 12 (MMP-12) is induced in chondrocytes during fetal development and malignant transformation); macrophage; enzyme expression analysis in bones and cartilage of healthy subjects and patients with osteoarthritis (OA), overview. During disease progression, MMP-12 is expressed at the sides of the cartilage and bone erosion and in the bone cysts. Furthermore, it is traced in the osteocytes of the subchondral bone. Osteoblast-like cells and bone lining cells express MMP-12 during the stage of severe OA. MMP-12 expression is positively correlated with the age and the BMI of OA patients; osteoblast; osteoclast; osteocyte
Names used: macrophage-specific metalloelastase; MMP-12